Diglucosyl-1,2 dianteisoheptadecanoylglycerol (cpd15732) in ModelSEED biochemistry

formula C49H92O15, charge 0, mass 920.0

Formed in:
- UDP-glucose + Monoglucosyl-1,2 dianteisoheptadecanoylglycerol <=> UDP + H+ + Diglucosyl-1,2 dianteisoheptadecanoylglycerol (rxn10275)
Consumed in:
- 0.01816 phosphatidylethanolamine ditetradecanoyl + 0.07327 phosphatidylethanolamine dihexadecanoyl + 0.02483 phosphatidylethanolamine dioctadecanoyl + 0.005699 Phosphatidylglycerol ditetradecanoyl + 0.02308 Phosphatidylglycerol dihexadecanoyl + 0.007846 Phosphatidylglycerol dioctadecanoyl + 0.05369 Diisoheptadecanoylphosphatidylethanolamine + 0.1262 Dianteisoheptadecanoylphosphatidylethanolamine + 0.008684 Diisotetradecanoylphosphatidylethanolamine + 0.1459 Diisopentadecanoylphosphatidylethanolamine + 0.2473 Dianteisopentadecanoylphosphatidylethanolamine + 0.0341 Diisohexadecanoylphosphatidylethanolamine + 0.008709 Triglucosyl-1,2 dipalmitoylglycerol + 0.002095 Triglucosyl-1,2 dimyristoylglycerol + 0.003029 Triglucosyl-1,2 distearoylglycerol + 0.006468 Triglucosyl-1,2 diisoheptadecanoylglycerol + 0.0152 Triglucosyl-1,2 dianteisoheptadecanoylglycerol + 0.001002 Triglucosyl-1,2 diisotetradecanoylglycerol + 0.0171 Triglucosyl-1,2 diisopentadecanoylglycerol + 0.02897 Triglucosyl-1,2 dianteisopentadecanoylglycerol + 0.004053 Triglucosyl-1,2 diisohexadecanoylglycerol + 0.01694 Diisoheptadecanoylphosphatidylglycerol + 0.03982 Dianteisoheptadecanoylphosphatidylglycerol + 0.002726 Diisotetradecanoylphosphatidylglycerol + 0.04589 Diisopentadecanoylphosphatidylglycerol + 0.07776 Dianteisopentadecanoylphosphatidylglycerol + 0.01074 Diisohexadecanoylphosphatidylglycerol + 0.01447 Diglucosyl-1,2 dipalmitoylglycerol + 0.003517 Diglucosyl-1,2 dimyristoylglycerol + 0.004989 Diglucosyl-1,2 distearoylglycerol + 0.0107 Diglucosyl-1,2 diisoheptadecanoylglycerol + 0.02515 Diglucosyl-1,2 dianteisoheptadecanoylglycerol + 0.001682 Diglucosyl-1,2 diisotetradecanoylglycerol + 0.02855 Diglucosyl-1,2 diisopentadecanoylglycerol + 0.04838 Diglucosyl-1,2 dianteisopentadecanoylglycerol + 0.006735 Diglucosyl-1,2 diisohexadecanoylglycerol + 0.01119 Monoglucosyl-1,2 dipalmitoylglycerol + 0.00276 Monoglucosyl-1,2 dimyristoylglycerol + 0.003807 Monoglucosyl-1,2 distearoylglycerol + 0.008216 Monoglucosyl-1,2 diisoheptadecanoylglycerol + 0.01931 Monoglucosyl-1,2 dianteisoheptadecanoylglycerol + 0.00132 Monoglucosyl-1,2 diisotetradecanoylglycerol + 0.02224 Monoglucosyl-1,2 diisopentadecanoylglycerol + 0.03768 Monoglucosyl-1,2 dianteisopentadecanoylglycerol + 0.005208 Monoglucosyl-1,2 diisohexadecanoylglycerol + 0.002845 Palmitoyllysylphophatidylglycerol + 0.0006934 Myristoyllysylphophatidylglycerol + 0.0009777 Stearoyllysylphophatidylglycerol + 0.0021 Isoheptadecanoyllysylphophatidylglycerol + 0.004935 Anteisoheptadecanoyllysylphophatidylglycerol + 0.0003316 Isotetradecanoyllysylphophatidylglycerol + 0.005621 Isopentadecanoyllysylphophatidylglycerol + 0.009523 Anteisopentadecanoyllysylphophatidylglycerol + 0.001324 Isohexadecanoyllysylphophatidylglycerol + 0.0005977 Palmitoylcardiolipin (B. subtilis) + 0.0001484 Myristoylcardiolipin (B. subtilis) + 0.0002022 Stearoylcardiolipin (B. subtilis) + 0.0004375 Isoheptadecanoylcardiolipin (B. subtilis) + 0.001028 Anteisoheptadecanoylcardiolipin (B. subtilis) + 0.001192 Isopentadecanoylcardiolipin (B. subtilis) + 0.002019 Anteisopentadecanoylcardiolipin (B. subtilis) + 0.0002781 Isohexadecanoylcardiolipin (B. subtilis) <=> Lipid composition of B. subtilis (rxn10201)
- UDP-glucose + Diglucosyl-1,2 dianteisoheptadecanoylglycerol <=> UDP + H+ + Triglucosyl-1,2 dianteisoheptadecanoylglycerol (rxn10248)
- 24 CDPglycerol + Diglucosyl-1,2 dianteisoheptadecanoylglycerol <=> 24 CMP + 24 H+ + Anteisoheptadecanoyllipoteichoic acid (n=24), linked, unsubstituted (rxn10293, EC 2.7.8.12)
- 0.0115188 Phosphatidylglycerol ditetradecanoyl + 0.0466491 Phosphatidylglycerol dihexadecanoyl + 0.0158583 Phosphatidylglycerol dioctadecanoyl + 0.0176025 Triglucosyl-1,2 dipalmitoylglycerol + 0.00423439 Triglucosyl-1,2 dimyristoylglycerol + 0.00612218 Triglucosyl-1,2 distearoylglycerol + 0.0130731 Triglucosyl-1,2 diisoheptadecanoylglycerol + 0.0307221 Triglucosyl-1,2 dianteisoheptadecanoylglycerol + 0.00202523 Triglucosyl-1,2 diisotetradecanoylglycerol + 0.0345623 Triglucosyl-1,2 diisopentadecanoylglycerol + 0.0585539 Triglucosyl-1,2 dianteisopentadecanoylglycerol + 0.00819188 Triglucosyl-1,2 diisohexadecanoylglycerol + 0.0342389 Diisoheptadecanoylphosphatidylglycerol + 0.0804838 Dianteisoheptadecanoylphosphatidylglycerol + 0.00550976 Diisotetradecanoylphosphatidylglycerol + 0.0927524 Diisopentadecanoylphosphatidylglycerol + 0.157168 Dianteisopentadecanoylphosphatidylglycerol + 0.0217076 Diisohexadecanoylphosphatidylglycerol + 0.0292466 Diglucosyl-1,2 dipalmitoylglycerol + 0.00710852 Diglucosyl-1,2 dimyristoylglycerol + 0.0100837 Diglucosyl-1,2 distearoylglycerol + 0.0216267 Diglucosyl-1,2 diisoheptadecanoylglycerol + 0.0508329 Diglucosyl-1,2 dianteisoheptadecanoylglycerol + 0.00339964 Diglucosyl-1,2 diisotetradecanoylglycerol + 0.057705 Diglucosyl-1,2 diisopentadecanoylglycerol + 0.0977851 Diglucosyl-1,2 dianteisopentadecanoylglycerol + 0.0136127 Diglucosyl-1,2 diisohexadecanoylglycerol + 0.0226171 Monoglucosyl-1,2 dipalmitoylglycerol + 0.00557848 Monoglucosyl-1,2 dimyristoylglycerol + 0.00769467 Monoglucosyl-1,2 distearoylglycerol + 0.0166061 Monoglucosyl-1,2 diisoheptadecanoylglycerol + 0.0390292 Monoglucosyl-1,2 dianteisoheptadecanoylglycerol + 0.00266797 Monoglucosyl-1,2 diisotetradecanoylglycerol + 0.0449513 Monoglucosyl-1,2 diisopentadecanoylglycerol + 0.0761584 Monoglucosyl-1,2 dianteisopentadecanoylglycerol + 0.0105264 Monoglucosyl-1,2 diisohexadecanoylglycerol + 0.00575028 Palmitoyllysylphophatidylglycerol + 0.00140149 Myristoyllysylphophatidylglycerol + 0.00197612 Stearoyllysylphophatidylglycerol + 0.0042445 Isoheptadecanoyllysylphophatidylglycerol + 0.00997457 Anteisoheptadecanoyllysylphophatidylglycerol + 0.000670226 Isotetradecanoyllysylphophatidylglycerol + 0.0113611 Isopentadecanoyllysylphophatidylglycerol + 0.0192478 Anteisopentadecanoyllysylphophatidylglycerol + 0.00267606 Isohexadecanoyllysylphophatidylglycerol + 0.00120806 Palmitoylcardiolipin (B. subtilis) + 0.000299945 Myristoylcardiolipin (B. subtilis) + 0.000408685 Stearoylcardiolipin (B. subtilis) + 0.00088427 Isoheptadecanoylcardiolipin (B. subtilis) + 0.00207778 Anteisoheptadecanoylcardiolipin (B. subtilis) + 0.00240926 Isopentadecanoylcardiolipin (B. subtilis) + 0.00408078 Anteisopentadecanoylcardiolipin (B. subtilis) + 0.000562093 Isohexadecanoylcardiolipin (B. subtilis) <=> Lipid composition of B. subtilis (rxn13568)